# MPLKIP (M-phase specific PLK1 interacting protein)

Organism: Homo sapiens
Source: PhosphoSitePlus regulatory sites

Modified sites with a known effect (1):
- T120 phosphorylation: QGSPRTStPFGSGRV | domain MPLKIP | function: molecular association, regulation | protein binding: PLK1 (induced) | PMID 17310276

Protein type: Cell cycle regulation
UniProt: Q8TAP9
